Automatic matches of the figure's words to Homo sapiens gene names (unchecked): CTNNB1, MTOR, CDH1, CDH2, EGFR, STAT3, CD44

Caption: Resveratrol's therapeutic effects on cervical cancer cells. Resveratrol functions to reduce metastasis and EMT processes through aberrant signalling pathway inhibition, epithelial marker E‐cadherin transcription promotion, and reduced mesenchymal marker expression (vimentin, N‐cadherin, and slug) where resveratrol acts directly or via CSC upregulation, inhibition of oncoprotein E6 and E7 production and their associated signalling pathways, and lastly, resveratrol functions to inhibit an increase in the number of CSCs and subsequent CD44 levels found within the tumour microenvironment. The CSC and CD44 inhibition promote increased carboplatin drug sensitivity of cervical cancer cells as well as reduced drug resistance. The proposed mechanism suggests the relationship between resveratrol, CD44, and HPV‐induced cervical pathogenesis drawn from conclusions found within the literature. Akt/PKB, Protein kinase B; CD44, Cluster of differentiation 44; CSC, Cancer stem cell; EGFR, Epidermal growth factor receptor; EMT, Epithelial‐to‐mesenchymal transition; ERK, extracellular signal‐regulated kinase; HPV, Human papillomavirus; MAPK, mitogen‐activated protein kinase; mTOR, mammalian target of rapamycin; NF‐kB, Nuclear factor‐Kappa B; PI3K, phosphatidylinositol 3‐kinase; STAT3, signal transducer and activator of transcription 3; TGF‐β, Transforming growth factor‐beta; VEGFR, Vascular endothelial growth factor receptor; Wnt, Wingless‐related integration site. Created with BioRender.com
Paper: Resveratrol: Sensitising CD44+ Cervical Cancer Cells to Carboplatin and Mitigating Metastasis. Cayleigh de Sousa, et al. Cancer Med. 2025 Sep;14(17). PMC12400058, F5
Pathway figure: Resveratrol's therapeutic effects on cervical cancer cells
